Left side:
- N(omega),N(omega)-dimethyl-L-arginine [Nω,Nω-dimethyl-L-argininium(1+)]: CHEBI:58326; formula C8H19N4O2, charge 1; SMILES CN(C)C(=[NH2+])NCCC[C@H]([NH3+])C(=O)[O-]
- pyruvate: CHEBI:15361; formula C3H3O3, charge -1; SMILES CC(=O)C(=O)[O-]
Right side:
- 5-(3,3-dimethylguanidino)-2-oxopentanoate: CHEBI:197301; formula C8H15N3O3, charge 0; SMILES CN(C)C(=[NH2+])NCCCC(=O)C(=O)[O-]
- L-alanine [L-alanine zwitterion]: CHEBI:57972; formula C3H7NO2, charge 0; SMILES C[C@H]([NH3+])C(=O)[O-]
Reaction SMILES (left to right): CN(C)C(=[NH2+])NCCC[C@H]([NH3+])C(=O)[O-].CC(=O)C(=O)[O-]>>CN(C)C(=[NH2+])NCCCC(=O)C(=O)[O-].C[C@H]([NH3+])C(=O)[O-]
Status: approved, chemically balanced.

Enzymes curated in Swiss-Prot (5 proteins, 5 organisms):
- Homo sapiens (Human): AGXT2, Alanine--glyoxylate aminotransferase 2, mitochondrial (Q9BYV1; experimental; PMID:23023372)
- Mus musculus (Mouse): Agxt2, Alanine--glyoxylate aminotransferase 2, mitochondrial (Q3UEG6; experimental; PMID:23023372, PMID:23280748)
- Rattus norvegicus (Rat): Agxt2, Alanine--glyoxylate aminotransferase 2, mitochondrial (Q64565; experimental; PMID:2123486)
- Bos taurus (Bovine): AGXT2, Alanine--glyoxylate aminotransferase 2, mitochondrial (Q17QF0; by similarity)
- Pongo abelii (Sumatran orangutan) (Pongo pygmaeus abelii): AGXT2, Alanine--glyoxylate aminotransferase 2, mitochondrial (Q5RFA3; by similarity)

Literature: PMID:23280748, PMID:23023372, PMID:2123486

These participants make up RHEA:77303: N(omega),N(omega)-dimethyl-L-arginine + pyruvate = 5-(3,3-dimethylguanidino)-2-oxopentanoate + L-alanine
Gene Ontology function: GO:0047635 L-alanine:oxo-acid transaminase activity
Specific form of: a 2-oxocarboxylate + L-alanine = an L-alpha-amino acid + pyruvate (RHEA:19953)
